E2F7 (E2F transcription factor 7)
Signalling relations curated in SPIKE. Organism: Homo sapiens.

Member of: E2F transcription repressors (family)
Upstream: E2F4 activates (+) E2F7 by transcription regulation. CDTYPE:UNKNOWN_TRANSITION
CELLDESIGNER_TYPE: TRANSCRIPTIONGenerated from Curie catalysis cre1116 and reaction (re1116) [Calzone 2008, PMID 18319725]
Upstream: E2F1 activates (+) E2F7 by transcription regulation. Generated from Curie catalysis cre942 and reaction (re942) [Calzone 2008, PMID 18319725]
Downstream: E2F7 inhibits (-) E2F1 by transcription regulation. Generated from Curie catalysis cre989 and reaction () [Calzone 2008, PMID 18319725]
Downstream: E2F7 inhibits (-) CCNE1 by transcription regulation. Generated from Curie catalysis cre987 and reaction () [Calzone 2008, PMID 18319725]
Downstream: E2F7 activates (+) E2F8 by transcription regulation. CDTYPE:UNKNOWN_TRANSITION
CELLDESIGNER_TYPE: TRANSCRIPTIONGenerated from Curie catalysis cre1170 and reaction (re1170) [Calzone 2008, PMID 18319725] [Zalmas 2008, PMID 18202719]
Downstream: E2F7 inhibits (-) SP1 by transcription regulation [Hazar-Rethinam 2011, PMID 21248772]
Interacts with: E2F8 (IP) [PMID 18202719]; RUVBL1 (IP) [PMID 17353931]